A mathematical model (Chordata)

Compartments: cytosol (size 1) GO:0005829; nucleus (size 1) GO:0005634

Species
- NatP [cytosol]: initial 17600; CHEBI:36080
- MisP [cytosol]: initial 0; CHEBI:36080
- Hsp70 [cytosol]: initial 1400; InterPro IPR001023
- Hsp90 [cytosol]: initial 1850; InterPro IPR001404
- Hsp70_dam [cytosol]: initial 0; InterPro IPR001023
- Hsp90_dam [cytosol]: initial 0; InterPro IPR001404
- Hsp90_Proteasome [cytosol]: initial 0; InterPro IPR001023; GO:0000502
- Hsp70_Proteasome [cytosol]: initial 0; InterPro IPR001404; GO:0000502
- Hsp70Client [cytosol]: initial 490; CHEBI:36080
- Hsp90Client [cytosol]: initial 590; CHEBI:36080
- Hsp70_Hsp70Client [cytosol]: initial 10; CHEBI:36080; InterPro IPR001023
- Hsp90_Hsp90Client [cytosol]: initial 10; CHEBI:36080; InterPro IPR001404
- Akt [cytosol]: initial 340; UniProt P31749 AKT1
- Akt_Hsp90 [cytosol]: initial 30; UniProt P31749 AKT1; InterPro IPR001404
- CHIP [cytosol]: initial 255; UniProt Q9UNE7 STUB1
- Akt_CHIP_Hsp90 [cytosol]: initial 80; UniProt P31749 AKT1; UniProt Q9UNE7 STUB1; InterPro IPR001404
- Akt_Proteasome [cytosol]: initial 0; UniProt P31749 AKT1; GO:0000502
- Hsf1 [cytosol]: initial 5; UniProt Q00613 HSF1
- Hsf1_Hsp90 [cytosol]: initial 95; UniProt Q00613 HSF1; InterPro IPR001404
- Hsp90_MisP [cytosol]: initial 470; CHEBI:36080; InterPro IPR001023
- Hsp70_MisP [cytosol]: initial 410; CHEBI:36080; InterPro IPR001404
- Hsf1_Hsf1_Hsf1 [nucleus]: initial 0; UniProt Q00613 HSF1
- Hsf1_Hsf1_Hsf1_P [nucleus]: initial 0; KEGG C00562; UniProt Q00613 HSF1
- Hsf1_Hsf1 [cytosol]: initial 0; UniProt Q00613 HSF1
- HSEHsp70 [nucleus]: initial 2
- HSEHsp90 [nucleus]: initial 2
- HSEHsp70_Hsf1_Hsf1_Hsf1 [nucleus]: initial 0; GO:0043234
- HSEHsp70_Hsf1_Hsf1_Hsf1_P [nucleus]: initial 0; KEGG C00562; GO:0043234
- HSEHsp90_Hsf1_Hsf1_Hsf1 [nucleus]: initial 0; GO:0043234
- HSEHsp90_Hsf1_Hsf1_Hsf1_P [nucleus]: initial 0; KEGG C00562; GO:0043234
- Jnk [cytosol]: initial 100; UniProt P45983 MAPK8
- Jnk_P [cytosol]: initial 0; UniProt P45983 MAPK8; KEGG C00562
- Ppx [cytosol]: initial 0; GO:0008287
- Mkp1 [cytosol]: initial 0; UniProt P28562 DUSP1
- Mkp1_P [cytosol]: initial 100; UniProt P28562 DUSP1; KEGG C00562
- Mkp1_Proteasome [cytosol]: initial 0; UniProt P28562 DUSP1; GO:0000502
- Hsp70_Ppx [cytosol]: initial 100; InterPro IPR001023; GO:0008287
- Pkc [cytosol]: initial 100; InterPro IPR012233
- p38 [cytosol]: initial 100; UniProt Q16539 MAPK14
- p38_P [cytosol]: initial 0; UniProt Q16539 MAPK14; KEGG C00562
- Proteasome [cytosol]: initial 500; GO:0000502
- MisP_Proteasome [cytosol]: initial 0; CHEBI:36080; GO:0000502
- AggP [cytosol]: initial 0; CHEBI:36080
- SeqAggP [cytosol]: initial 0; CHEBI:36080
- AggP_Proteasome [cytosol]: initial 0; CHEBI:36080; GO:0000502
- ROS [cytosol]: initial 10; CHEBI:26523
- ATP [cytosol]: initial 10000; fixed; CHEBI:15422
- ADP [cytosol]: initial 1000; fixed; CHEBI:16761
- Source [cytosol]: initial 1; fixed
- Sink [cytosol]: initial 1; fixed
- p38Death [cytosol]: initial 0
- JNKDeath [cytosol]: initial 0
- PIDeath [cytosol]: initial 0
- CellDeath [cytosol]: initial 0

Reactions
1. ProteinSynthesis: Source [cytosol] => NatP [cytosol]
   rate = ksynNatP * Source * kalive
   GO:0006412
2. Misfolding: NatP [cytosol] + ROS [cytosol] => MisP [cytosol] + ROS [cytosol]
   rate = kmisfold * NatP * ROS * kalive
   GO:0000302
3. Hsp90MisPBinding (protein complex formation): MisP [cytosol] + Hsp90 [cytosol] => Hsp90_MisP [cytosol]
   rate = kbinHspMisp * MisP * Hsp90 * kalive
   GO:0051087
4. Hsp90unsuccessulRefolding (dissociation): Hsp90_MisP [cytosol] => MisP [cytosol] + Hsp90 [cytosol]
   rate = krelHspMisp * Hsp90_MisP * kalive
   GO:0070389
5. Hsp90refolding: Hsp90_MisP [cytosol] + ATP [cytosol] => Hsp90 [cytosol] + NatP [cytosol] + ADP [cytosol]
   rate = krefold * Hsp90_MisP * kalive * ATP / (5000 + ATP)
   GO:0070389
6. Hsp70MisPBinding (protein complex formation): MisP [cytosol] + Hsp70 [cytosol] => Hsp70_MisP [cytosol]
   rate = kbinHspMisp * MisP * Hsp70 * kalive
   GO:0051087
7. Hsp70unsuccessulRefolding (dissociation): Hsp70_MisP [cytosol] => MisP [cytosol] + Hsp70 [cytosol]
   rate = krelHspMisp * Hsp70_MisP * kalive
   GO:0070389
8. Hsp70refolding: Hsp70_MisP [cytosol] + ATP [cytosol] => Hsp70 [cytosol] + NatP [cytosol] + ADP [cytosol]
   rate = krefold * Hsp70_MisP * kalive * ATP / (5000 + ATP)
   GO:0070389
9. Hsp70ClientBinding (protein complex formation): Hsp70 [cytosol] + Hsp70Client [cytosol] => Hsp70_Hsp70Client [cytosol]
   rate = kbinHsp70client * Hsp70 * Hsp70Client * kalive
   GO:0006461
10. Hsp70ClientRelease (dissociation): Hsp70_Hsp70Client [cytosol] => Hsp70 [cytosol] + Hsp70Client [cytosol]
   rate = krelHsp70client * Hsp70_Hsp70Client * kalive
   GO:0032986
11. Hsp90ClientBinding (protein complex formation): Hsp90 [cytosol] + Hsp90Client [cytosol] => Hsp90_Hsp90Client [cytosol]
   rate = kbinHsp90client * Hsp90 * Hsp90Client * kalive
   GO:0006461
12. Hsp90ClientRelease (dissociation): Hsp90_Hsp90Client [cytosol] => Hsp90 [cytosol] + Hsp90Client [cytosol]
   rate = krelHsp90client * Hsp90_Hsp90Client * kalive
   GO:0032986
13. Hsp90HSF1Binding (protein complex formation): Hsp90 [cytosol] + Hsf1 [cytosol] => Hsf1_Hsp90 [cytosol]
   rate = kbinHsf1Hsp90 * Hsp90 * Hsf1 * kalive
   GO:0006461
14. Hsp90HSF1Release (dissociation): Hsf1_Hsp90 [cytosol] => Hsp90 [cytosol] + Hsf1 [cytosol]
   rate = krelHsf1Hsp90 * Hsf1_Hsp90 * kalive
   GO:0032986
15. dimerisation (protein complex formation): 2 Hsf1 [cytosol] => Hsf1_Hsf1 [cytosol]
   rate = (Hsf1 - 1) * kdimerHsf1 * kalive * Hsf1 / 2
   GO:0042803
16. trimerisation (protein complex formation): Hsf1 [cytosol] + Hsf1_Hsf1 [cytosol] => Hsf1_Hsf1_Hsf1 [nucleus]
   rate = ktrimerHsf1 * Hsf1 * Hsf1_Hsf1 * kalive
   GO:0070206
17. deTrimerisation (dissociation): Hsf1_Hsf1_Hsf1 [nucleus] => Hsf1 [cytosol] + Hsf1_Hsf1 [cytosol]
   rate = kdetrimerHsf1 * Hsf1_Hsf1_Hsf1 * kalive
   GO:0070206
18. deDimerisation (dissociation): Hsf1_Hsf1 [cytosol] => 2 Hsf1 [cytosol]
   rate = kdedimerHsf1 * Hsf1_Hsf1 * kalive
   GO:0043241
19. HSE70TriHBinding (protein complex formation): Hsf1_Hsf1_Hsf1 [nucleus] + HSEHsp70 [nucleus] => HSEHsp70_Hsf1_Hsf1_Hsf1 [nucleus]
   rate = kbinHSEHsf1 * HSEHsp70 * Hsf1_Hsf1_Hsf1 * kalive
   GO:0006461
20. HSE70TriHRelease (dissociation): HSEHsp70_Hsf1_Hsf1_Hsf1 [nucleus] => HSEHsp70 [nucleus] + Hsf1_Hsf1_Hsf1 [nucleus]
   rate = krelHSEHsf1 * HSEHsp70_Hsf1_Hsf1_Hsf1 * kalive
   GO:0032986
21. HSE90TriHBinding (protein complex formation): Hsf1_Hsf1_Hsf1 [nucleus] + HSEHsp90 [nucleus] => HSEHsp90_Hsf1_Hsf1_Hsf1 [nucleus]
   rate = kbinHSEHsf1 * HSEHsp90 * Hsf1_Hsf1_Hsf1 * kalive
   GO:0006461
22. HSE90TriHRelease (dissociation): HSEHsp90_Hsf1_Hsf1_Hsf1 [nucleus] => HSEHsp90 [nucleus] + Hsf1_Hsf1_Hsf1 [nucleus]
   rate = krelHSEHsf1 * HSEHsp90_Hsf1_Hsf1_Hsf1 * kalive
   GO:0032986
23. Hsf1_Hsf1_Hsf1Phosphorylation (phosphorylation): Hsf1_Hsf1_Hsf1 [nucleus] + Pkc [cytosol] => Hsf1_Hsf1_Hsf1_P [nucleus] + Pkc [cytosol]
   rate = kphosHsf1 * Hsf1_Hsf1_Hsf1 * Pkc * kalive
   GO:0016310
24. Hsf1_Hsf1_Hsf1DePhosphorylation (dephosphorylation): Hsf1_Hsf1_Hsf1_P [nucleus] + Hsp70_Ppx [cytosol] => Hsf1_Hsf1_Hsf1 [nucleus] + Hsp70_Ppx [cytosol]
   rate = kdephosHsf1 * Hsf1_Hsf1_Hsf1_P * Hsp70_Ppx * kalive
   GO:0016311
25. HSE70PhosTriHBinding (protein complex formation): Hsf1_Hsf1_Hsf1_P [nucleus] + HSEHsp70 [nucleus] => HSEHsp70_Hsf1_Hsf1_Hsf1_P [nucleus]
   rate = kbinHSEPhosTriH * HSEHsp70 * Hsf1_Hsf1_Hsf1_P * kalive
   GO:0006461
26. HSE70PhosTriHRelease (dissociation): HSEHsp70_Hsf1_Hsf1_Hsf1_P [nucleus] => Hsf1_Hsf1_Hsf1_P [nucleus] + HSEHsp70 [nucleus]
   rate = krelHSEPhosTriH * HSEHsp70_Hsf1_Hsf1_Hsf1_P * kalive
   GO:0032986
27. HSE90PhosTriHBinding (protein complex formation): Hsf1_Hsf1_Hsf1_P [nucleus] + HSEHsp90 [nucleus] => HSEHsp90_Hsf1_Hsf1_Hsf1_P [nucleus]
   rate = kbinHSEPhosTriH * HSEHsp90 * Hsf1_Hsf1_Hsf1_P * kalive
   GO:0006461
28. HSE90PhosTriHRelease (dissociation): HSEHsp90_Hsf1_Hsf1_Hsf1_P [nucleus] => Hsf1_Hsf1_Hsf1_P [nucleus] + HSEHsp90 [nucleus]
   rate = krelHSEPhosTriH * HSEHsp90_Hsf1_Hsf1_Hsf1_P * kalive
   GO:0032986
29. Hsp90BasalSynthesis (translation): Source [cytosol] => Hsp90 [cytosol]
   rate = kbasalsynHsp90 * kalive
   GO:0006412
30. Hsp90Upregulation (non-covalent binding): HSEHsp90_Hsf1_Hsf1_Hsf1_P [nucleus] => HSEHsp90_Hsf1_Hsf1_Hsf1_P [nucleus] + Hsp90 [cytosol]
   rate = kupregHsp * HSEHsp90_Hsf1_Hsf1_Hsf1_P * kalive
   GO:0032092
31. Hsp90ProteasomeBinding (protein complex formation): Hsp90 [cytosol] + Proteasome [cytosol] => Hsp90_Proteasome [cytosol]
   rate = kbinHsp90Prot * Hsp90 * Proteasome * kalive
   GO:0006461
32. Hsp90Degradation (degradation): Hsp90_Proteasome [cytosol] + ATP [cytosol] => Proteasome [cytosol] + ADP [cytosol]
   rate = kdegHsp90 * Hsp90_Proteasome * kalive * ATP / (5000 + ATP)
   GO:0009056
33. Hsp70BasalSynthesis (translation): Source [cytosol] => Hsp70 [cytosol]
   rate = kbasalsynHsp70 * kalive
   GO:0006412
34. Hsp70Upregulation (non-covalent binding): HSEHsp70_Hsf1_Hsf1_Hsf1_P [nucleus] => HSEHsp70_Hsf1_Hsf1_Hsf1_P [nucleus] + Hsp70 [cytosol]
   rate = kupregHsp * HSEHsp70_Hsf1_Hsf1_Hsf1_P * kalive
   GO:0032092
35. Hsp70ProteasomeBinding (protein complex formation): Hsp70 [cytosol] + Proteasome [cytosol] => Hsp70_Proteasome [cytosol]
   rate = kbinHsp70Prot * Hsp70 * Proteasome * kalive
   GO:0006461
36. Hsp70Degradation (degradation): Hsp70_Proteasome [cytosol] + ATP [cytosol] => Proteasome [cytosol] + ADP [cytosol]
   rate = kdegHsp70 * Hsp70_Proteasome * kalive * ATP / (5000 + ATP)
   GO:0009056
37. MisPProteasomeBinding1 (non-covalent binding): Hsp70_MisP [cytosol] + Proteasome [cytosol] => MisP_Proteasome [cytosol] + Hsp70 [cytosol]
   rate = kbinMisPProt * Hsp70_MisP * Proteasome * kalive
   GO:0070628
38. MisPProteasomeBinding2 (non-covalent binding): Hsp90_MisP [cytosol] + Proteasome [cytosol] => MisP_Proteasome [cytosol] + Hsp90 [cytosol]
   rate = kbinMisPProt * Hsp90_MisP * Proteasome * kalive
   GO:0070628
39. MisPDegradation (degradation): MisP_Proteasome [cytosol] + ATP [cytosol] => Proteasome [cytosol] + ADP [cytosol]
   rate = kdegMisP * MisP_Proteasome * kalive * ATP / (5000 + ATP)
   GO:0009056
40. radicalFormation (production): Source [cytosol] => ROS [cytosol]
   rate = kgenROS * Source * kalive
   GO:0009058
41. radicalScavenging (degradation): ROS [cytosol] => Sink [cytosol]
   rate = kremROS * ROS * kalive
   GO:0009056
42. Hsp70_PpxBinding (protein complex formation): Hsp70 [cytosol] + Ppx [cytosol] => Hsp70_Ppx [cytosol]
   rate = kbinHsp70Ppx * Hsp70 * Ppx * kalive
   GO:0006461
43. Hsp70_PPXRelease (dissociation): Hsp70_Ppx [cytosol] => Hsp70 [cytosol] + Ppx [cytosol]
   rate = krelHsp70Ppx * Hsp70_Ppx * kalive
   GO:0043241
44. JnkPhosphorylation (phosphorylation): ROS [cytosol] + Jnk [cytosol] => ROS [cytosol] + Jnk_P [cytosol]
   rate = kphosJnk * Jnk * ROS * kalive
   GO:0016310
45. JNKDephosphorylatioByMkp1 (dephosphorylation): Jnk_P [cytosol] + Mkp1_P [cytosol] => Jnk [cytosol] + Mkp1_P [cytosol]
   rate = kdephosJnkMkp1 * Jnk_P * Mkp1_P * kalive
   GO:0016311
46. p38Phosphorylation (phosphorylation): ROS [cytosol] + p38 [cytosol] => ROS [cytosol] + p38_P [cytosol]
   rate = kphosp38 * ROS * p38 * kalive
   GO:0016310
47. p38DePhosphorylationByMkp1 (dephosphorylation): p38_P [cytosol] + Mkp1_P [cytosol] => p38 [cytosol] + Mkp1_P [cytosol]
   rate = kdephosp38Mkp1 * p38_P * Mkp1_P * kalive
   GO:0016311
48. Aggregation1 (non-covalent binding): 2 MisP [cytosol] => AggP [cytosol]
   rate = kagg * MisP * (MisP - 1) * 0.5 * kalive
   GO:0070841
49. SequesteringOfAggregate (non-covalent binding): MisP [cytosol] + AggP [cytosol] => SeqAggP [cytosol]
   rate = kagg * MisP * AggP * kalive
   GO:0051235
50. InclusionGrowth (non-covalent binding): SeqAggP [cytosol] + MisP [cytosol] => 2 SeqAggP [cytosol]
   rate = kseqagg * SeqAggP * MisP * kalive
   GO:0090261
51. ProteasomeInhibtion (non-covalent binding): AggP [cytosol] + Proteasome [cytosol] => AggP_Proteasome [cytosol]
   rate = kbinAggPProt * AggP * Proteasome * kalive
   GO:0006461
52. ROSgenerationSmallAggP (production): AggP [cytosol] => AggP [cytosol] + ROS [cytosol]
   rate = kgenROSAggP * AggP * kalive
   GO:0052064
53. ROSgenerationAggPProteasome (production): AggP_Proteasome [cytosol] => AggP_Proteasome [cytosol] + ROS [cytosol]
   rate = kgenROSAggP * AggP_Proteasome * kalive
   GO:0052064
54. AktSynthesis (translation): Source [cytosol] => Akt [cytosol]
   rate = ksynAkt * Source * kalive
   GO:0006412
55. Hsp90AktBinding (protein complex formation): Hsp90 [cytosol] + Akt [cytosol] => Akt_Hsp90 [cytosol]
   rate = kbinAktHsp90 * Hsp90 * Akt * kalive
   GO:0006461
56. Hsp90AktRelease (dissociation): Akt_Hsp90 [cytosol] => Akt [cytosol] + Hsp90 [cytosol]
   rate = krelAktHsp90 * Akt_Hsp90 * kalive
   GO:0043241
57. CHIPbinding (protein complex formation): CHIP [cytosol] + Akt_Hsp90 [cytosol] => Akt_CHIP_Hsp90 [cytosol]
   rate = kbinCHIP * CHIP * Akt_Hsp90 * kalive
   GO:0006461
58. CHIPrelease (protein complex formation): Akt_CHIP_Hsp90 [cytosol] => CHIP [cytosol] + Akt_Hsp90 [cytosol]
   rate = krelCHIP * Akt_CHIP_Hsp90 * kalive
   GO:0043241
59. AktProteasomeBinding (non-covalent binding): Akt_CHIP_Hsp90 [cytosol] + Proteasome [cytosol] => Akt_Proteasome [cytosol] + CHIP [cytosol] + Hsp90 [cytosol]
   rate = kbinAktProt * Akt_CHIP_Hsp90 * Proteasome * kalive
   GO:0070628
60. AktProteasomeRelease (dissociation): Akt_Proteasome [cytosol] => Akt [cytosol] + Proteasome [cytosol]
   rate = krelAktProt * Akt_Proteasome * kalive
   GO:0043241
61. AktDegradation (degradation): Akt_Proteasome [cytosol] + ATP [cytosol] => Proteasome [cytosol] + ADP [cytosol]
   rate = kdegAkt * Akt_Proteasome * kalive * ATP / (5000 + ATP)
   GO:0009056
62. Mkp1Synthesis (translation): Source [cytosol] => Mkp1 [cytosol]
   rate = ksynMkp1 * Source * kalive
   GO:0006412
63. Mkp1ProteasomeBinding (non-covalent binding): Mkp1 [cytosol] + Proteasome [cytosol] => Mkp1_Proteasome [cytosol]
   rate = kbinMkp1Prot * Mkp1 * Proteasome * kalive
   GO:0006461
64. Mkp1Degradation (degradation): Mkp1_Proteasome [cytosol] + ATP [cytosol] => Proteasome [cytosol] + ADP [cytosol]
   rate = kdegMkp1 * Mkp1_Proteasome * kalive * ATP / (5000 + ATP)
   GO:0009056
65. Mkp1Phosphorylation (phosphorylation): Mkp1 [cytosol] + Hsp70 [cytosol] => Mkp1_P [cytosol] + Hsp70 [cytosol]
   rate = kphosMkp1 * Mkp1 * Hsp70 * kalive
   GO:0016310
66. Mkp1Dephosphorylation (dephosphorylation): Mkp1_P [cytosol] + ROS [cytosol] => Mkp1 [cytosol] + ROS [cytosol]
   rate = kdephosMkp1 * Mkp1_P * ROS * kalive
   GO:0016311
67. p38ROSproduction (production): p38_P [cytosol] => p38_P [cytosol] + ROS [cytosol]
   rate = kgenROSp38 * p38_P * kalive * kp38act
   GO:0052064
68. Hsp70Damage (non-covalent binding): Hsp70 [cytosol] + ROS [cytosol] => Hsp70_dam [cytosol] + ROS [cytosol]
   rate = kdamHsp * Hsp70 * ROS * kalive
   GO:0006974
69. Hsp90Damage (non-covalent binding): Hsp90 [cytosol] + ROS [cytosol] => Hsp90_dam [cytosol] + ROS [cytosol]
   rate = kdamHsp * Hsp90 * ROS * kalive
   GO:0006974
70. Hsp70DamProteasomeBinding (non-covalent binding): Hsp70_dam [cytosol] + Proteasome [cytosol] => Hsp70_Proteasome [cytosol]
   rate = kbinHsp70Prot * Hsp70_dam * Proteasome * kalive
   GO:0006461
71. Hsp90DamProteasomeBinding (non-covalent binding): Hsp90_dam [cytosol] + Proteasome [cytosol] => Hsp90_Proteasome [cytosol]
   rate = kbinHsp90Prot * Hsp90_dam * Proteasome * kalive
   GO:0006461
72. Hsp70DamAggregation1 (non-covalent binding): 2 Hsp70_dam [cytosol] => AggP [cytosol]
   rate = kagg * Hsp70_dam * (Hsp70_dam - 1) * 0.5 * kalive
   GO:0070841
73. Hsp70DamInclusionFormation (non-covalent binding): Hsp70_dam [cytosol] + AggP [cytosol] => SeqAggP [cytosol]
   rate = kagg * Hsp70_dam * AggP * kalive
   GO:0070841
74. Hsp90DamAggregation (non-covalent binding): 2 Hsp90_dam [cytosol] => AggP [cytosol]
   rate = kagg * Hsp90_dam * (Hsp90_dam - 1) * 0.5 * kalive
   GO:0070841
75. Hsp90DamInclusionFormation (non-covalent binding): Hsp90_dam [cytosol] + AggP [cytosol] => SeqAggP [cytosol]
   rate = kagg * Hsp90_dam * AggP * kalive
   GO:0070841
76. Hsp70DamSequestering (non-covalent binding): Hsp70_dam [cytosol] + SeqAggP [cytosol] => 2 SeqAggP [cytosol]
   rate = kseqagg * Hsp70_dam * SeqAggP * kalive
   GO:0051235
77. Hsp90DamSequestering (non-covalent binding): Hsp90_dam [cytosol] + SeqAggP [cytosol] => 2 SeqAggP [cytosol]
   rate = kseqagg * Hsp90_dam * SeqAggP * kalive
   GO:0051235
78. p38CellDeath (degradation): p38_P [cytosol] => p38_P [cytosol] + p38Death [cytosol] + CellDeath [cytosol]
   rate = kp38death * p38_P * kalive * kp38act
   GO:0008219
79. JnkCellDeath (degradation): Jnk_P [cytosol] => Jnk_P [cytosol] + JNKDeath [cytosol] + CellDeath [cytosol]
   rate = kJnkdeath * Jnk_P * kalive
   GO:0008219
80. PICellDeath (degradation): AggP_Proteasome [cytosol] => AggP_Proteasome [cytosol] + PIDeath [cytosol] + CellDeath [cytosol]
   rate = kPIdeath * AggP_Proteasome * kalive
   GO:0008219

Rules and equations
- tot_Hsp90 = Hsp90 + Hsp90_dam + Hsp90_Proteasome + Hsp90_Hsp90Client + Akt_Hsp90 + Akt_CHIP_Hsp90 + Hsf1_Hsp90 + Hsp90_MisP
- tot_Hsp70 = Hsp70 + Hsp70_dam + Hsp70_Proteasome + Hsp70_Hsp70Client + Hsp70_MisP + Hsp70_Ppx
- tot_MisP = MisP + Hsp70_MisP + Hsp90_MisP

Parameters
ksynNatP = 0.042; kmisfold = 2e-06; kbinMisPProt = 1e-07; kdegMisP = 0.01; kagg = 1e-08; kseqagg = 7e-07; kbinAggPProt = 1e-05; kbinHspMisp = 8e-06; krelHspMisp = 8e-05; krefold = 0.00055; kbinHsf1Hsp90 = 0.02; krelHsf1Hsp90 = 0.5
kdimerHsf1 = 8e-05; ktrimerHsf1 = 0.01; kdetrimerHsf1 = 0.5; kdedimerHsf1 = 0.5; kbinHSEHsf1 = 0.05; krelHSEHsf1 = 0.08; kupregHsp = 0.2; kbasalsynHsp70 = 0.008; kbasalsynHsp90 = 0.008; kbinHsp70Prot = 1.2e-08; kbinHsp90Prot = 1e-08; kdegHsp70 = 0.01
kdegHsp90 = 0.01; kgenROS = 0.01; kremROS = 0.001; kbinHsp70client = 0.0002; krelHsp70client = 5; kbinHsp90client = 0.0002; krelHsp90client = 5; kphosJnk = 0.02; kdephosJnkMkp1 = 0.05; kbinHsp70Ppx = 0.2; krelHsp70Ppx = 5; kphosHsf1 = 0.03
kdephosHsf1 = 0.01; kbinHSEPhosTriH = 0.1; krelHSEPhosTriH = 0.08; kphosp38 = 0.02; kdephosp38Mkp1 = 0.05; kgenROSAggP = 1e-06; ksynAkt = 0.0015; kbinAktHsp90 = 0.00037; krelAktHsp90 = 7; kbinAktProt = 6e-08; krelAktProt = 1e-08; kdegAkt = 0.01
kbinCHIP = 2e-07; krelCHIP = 1e-08; ksynMkp1 = 1e-05; kbinMkp1Prot = 9.6e-09; kdegMkp1 = 0.01; kphosMkp1 = 0.02; kdephosMkp1 = 0.001; kgenROSp38 = 0.0001; kdamHsp = 1e-08; kp38death = 1.5e-07; kJnkdeath = 1.5e-07; kPIdeath = 2e-08
kp38act = 1; kalive = 1

Events
- DeathOfCell: when CellDeath >= 1, set kalive = 0

This is Proctor2011_ProteinHomeostasis_NormalCondition (BioModels BIOMD0000000344).

Organism: Chordata
Publication: PMID 21779370
Annotated as: GO:0042592, GO:0070841, GO:0006915, GO:0003773, GO:0051085, DOID:1289

This model is from the article:
Modelling the Role of the Hsp70/Hsp90 System in the Maintenance of Protein Homeostasis
Proctor CJ, Lorimer IAJ PLoS ONE2011; 6(7): e22038. doi:10.1371/journal.pone.0022038,
Abstract:
Neurodegeneration is an age-related disorder which is characterised by the accumulation of aggregated protein and neuronal cell death. There are many different neurodegenerative diseases which are classified according to the specific proteins involved and the regions of the brain which are affected. Despite individual differences, there are common mechanisms at the sub-cellular level leading to loss of protein homeostasis. The two central systems in protein homeostasis are the chaperone system, which promotes correct protein folding, and the cellular proteolytic system, which degrades misfolded or damaged proteins. Since these systems and their interactions are very complex, we use mathematical modelling to aid understanding of the processes involved. The model developed in this study focuses on the role of Hsp70 (IPR00103) and Hsp90 (IPR001404) chaperones in preventing both protein aggregation and cell death. Simulations were performed under three different conditions: no stress; transient stress due to an increase in reactive oxygen species; and high stress due to sustained increases in reactive oxygen species. The model predicts that protein homeostasis can be maintained during short periods of stress. However, under long periods of stress, the chaperone system becomes overwhelmed and the probability of cell death pathways being activated increases. Simulations were also run in which cell death mediated by the JNK (P45983) and p38 (Q16539) pathways was inhibited. The model predicts that inhibiting either or both of these pathways may delay cell death but does not stop the aggregation process and that eventually cells die due to aggregated protein inhibiting proteasomal function. This problem can be overcome if the sequestration of aggregated protein into inclusion bodies is enhanced. This model predicts responses to reactive oxygen species-mediated stress that are consistent with currently available experimental data. The model can be used to assess specific interventions to reduce cell death due to impaired protein homeostasis.
Note:
Simulations were performed under three different conditions: 1) normal condition (no stress), 2) moderate stress due to an increase in reactive oxygen species (ROS) i.e. ROS levels were increased by a factor of 4 at time=4hours for a period of 1 hour (not 2 hours as mentioned in the figure 5 legend of the reference publication. This is a typo in the paper and is clarified by the author) and 3) high stress due to sustained increase in reactive oxygen species (ROS) (here ROS increases with time).
The model that corresponds to the normal condition is submitted as a main model in the BioModels Database. The other two models, that corresponds to the moderate stress conditions and high stress conditions are available in SBML format as supporting files [go to Curation tab].
Supplementary figures S3 (normal condition), S4 (moderate stress condition) and S6 (high stress condition) are reproduced here.